Emerging Perspectives on Leukemia Inhibitory Factor and its Receptor in Cancer
Emerging Perspectives on Leukemia Inhibitory Factor and its Receptor in Cancer. Joe Christianson, et al. Front Oncol. 2021;11:693724. PMC8358831, F3

Schematic of the LIF-LIFR Mediated Hippo signaling network, as well as YES-YAP activation. (A) Hippo pathway is active, leading to the inhibition of YAP1 and TAZ. It should be noted that YAP1 and TAZ do not necessarily have to associate to have a downstream effect, nor is TEAD the only transcription factor they bind to. Furthermore, there are many upstream inputs that can activate the core Hippo kinase cascade that do not involve Scribble, or LIFRβ. Such inputs include cellular adhesion, metabolism, and cytoskeletal tension. (B) Hippo pathway is inactive; YAP1 and TAZ are active and aid in the regulation of genes associated with cell proliferation, survival, and anchorage independent growth. YAP1 has been shown to be activated by YES downstream of LIF-LIFR signaling.

Candidate Homo sapiens genes, from OCR of the figure and alias matching: SCRIB, MST1, LATS1, LATS2, LIF, LIFR, AREG
Candidate Mus musculus genes, from OCR of the figure and alias matching: Scrib, Mst1, Lats1, Lats2, Lif, Areg
